# sigE regulon

Organism: Bacillus subtilis 168
Source: CoryneRegNet 7

Targets (62):
- asnO (BSU_10790), asparagine synthetase (sporulation related): site ACAAATCAACTATCTGCCTATAGATGCATAAACTTACTAAGGTGC, experimental (DBTBS), PMID 10498721
Operon starting at BSU_33480
  - bdbD (BSU_33480), thiol-disulfide oxidoreductase: experimental (DBTBS), PMID 12480901
- cotE (BSU_17030), morphogenic spore protein: site TAAGTAAAGTTTCTAGGCACCCCTGCATACAATGGAACAGAAA, experimental (DBTBS), PMID 1691789
- ctaA (BSU_14870), heme-A synthase: site GCCACAAAACACATATTCGCTTACACTTGGAACGTATATAAAATTGCAGCAGT, experimental (DBTBS), PMID 11325953, 2549007
Operon starting at BSU_01520
  - cwlD (BSU_01530), N-acetylmuramoyl-L-alanine amidase: site GTAATCATATTTCCCGACCCTGTCCCATAGTTATGTAATAACGGACAAG, experimental (DBTBS), PMID 7559346
- cwlJ (BSU_02600), spore cortex cell wall hydrolase: site TCCGTCATCACTTCTGAAGTAATGAAATATGATGAAAAGAGATCAAGGG, experimental (DBTBS), PMID 9515903
Operon starting at BSU_30980
  - glgB (BSU_30980), 1,4-alpha-glucan branching enzyme: site CTTCGAATAAATACTATAAATGAAAACTATGATGTCAGAAAGG, experimental (DBTBS), PMID 3104146, 8145641
Operon starting at BSU_24170
  - mmgA (BSU_24170), degradative acetoacetyl-CoA thiolase: site TCATTCATTCATGCCCGTTTCAAAGCATACATTCATAGAAGAC, experimental (DBTBS), PMID 8759838
- nucB (BSU_25750), sporulation-specific matrix degrading exported DNase: site TTAAAAATATTCTTCATCAAGCGCCCATACATTGAAATGAACAAA, experimental (DBTBS), PMID 7746143
Operon starting at BSU_05740
  - phoB (BSU_05740), alkaline phosphatase III (promiscuous, heptaprenylglyceryl phosphate is a substrate): site CTAAAACTTCTCATAAAAGAATAACCATTATTTAAGGGTGCCAGTTCAT, experimental (DBTBS), PMID 1766385, 16030210
Operon starting at BSU_29110
  - phoP (BSU_29110), two-component response regulator: site AAAATAAAATCATGAAACATGTTAAGATGACATAAAATAGAGAAATAGGA, experimental (DBTBS), PMID 15205429
- prkA (BSU_08970), serine protein kinase (involved in sporulation): site CAAAGCATGTATCACGAGATGGCGGCATAGATTGTATCAAAGTAC, experimental (DBTBS), PMID 12662922
Operon starting at BSU_24440
  - spoIIIAG (BSU_24370), stage III sporulation engulfment assembly protein: site AAATAGAAATACAAGCTTCCCAGCGCGCATATATTCTAGAAGAAATGGCTGTCC, experimental (DBTBS)
  - spoIIIAA (BSU_24430), ATP-binding stage III sporulation protein: site CTTGTCATAAAGTCTGCCTCACATCATACATTTTAAAGAAGC, experimental (DBTBS), PMID 1766372
Operon starting at BSU_25530
  - spoIIP (BSU_25530), spore autolysin (stage II sporulation): site ACAGTTCTACTTCCTCTAGCTTGTTCATAGAGTAATTACTAGAC, experimental (DBTBS), PMID 7836306
Operon starting at BSU_27980
  - spoIVFA (BSU_27980), regulator of SpoIVFB (stage IV sporulation): site TTCTTGACTAAACCGAATATTTGCCATGGACAAGACATATGATGTACAAACC, experimental (DBTBS), PMID 1942049
- spoVD (BSU_15170), transpeptidase penicillin-binding protein: site ATCGTTCTACCTGTCCAAATTCAGGCATAAAATGAAACAAGCCT, experimental (DBTBS), PMID 8289242
- spoVM (BSU_15810), factor required for normal spore cortex and coat synthesis (stage V sporulation): site GAGGTACTTTTTCGTTTGCAAAAGGCATATTAATAATGATAAGA, experimental (DBTBS), PMID 8231808
Operon starting at BSU_03090
  - ycgF (BSU_03090), putative aminoacid export permease: site TTGTGCATAGCTTGGCCCGTTCCCGAATAAATTGTACAAGTTACAT, experimental (DBTBS), PMID 12662922
- yhbH (BSU_08980), factor involved in shape determination: site GTTTGTCAATTAAACGTGCATATGTGCATATGATGAATATAAATCT, experimental (DBTBS), PMID 12662922, 14523133
- ykvI (BSU_13710), putative transporter: site TTCGTCTTTTCAAGGAACTTGTCTCATAGGTTATAAAAAGGCA, experimental (DBTBS), PMID 12662922
- yndA (BSU_17720), putative exported protein of unknown function: experimental (DBTBS), PMID 14523133
- yteV (BSU_30080), conserved sporulation-related protein: site TCTATCATAACGCTGTTCCAAACGGAATAGATTGATAGAGAAAG, experimental (DBTBS), PMID 8990290
Operon starting at BSU_29239
  - ytrH (BSU_29239), membrane protein involved in a sporulation process: site ATCATCATACTTGTCCTGAAAGCTCAATATGATATAAAAGGTGAGGT, experimental (DBTBS), PMID 12662922
- ytvI (BSU_29160), putative sporulation-related permease: site GTATTCATATTCAGCCGCAGCGTGAATACATATAAAAAATAGGACAT, experimental (DBTBS), PMID 12662922
Operon starting at BSU_39000
  - yxjC (BSU_39000), putative acid metabolite permease: site ATCGGAATAGTTGGCCCACGCTTCTCGTACATATGGAAAGGG, experimental (DBTBS), PMID 12662922
- yyaD (BSU_40940), putative transporter: site TATGGCATGTTTGCTTTCCTTTATTTATATAGTAACAATAACGGG, experimental (DBTBS), PMID 12662922
- bofA (BSU_00230), inhibitor of the pro-sigma(K) processing machinery: site AGTGGTCTAAACTCCTGGATCTTCTCATAAGCTTGTACTAG, experimental (DBTBS), PMID 1577688, 1315731
Operon starting at BSU_06890
  - cotJA (BSU_06890), component of the inner spore coat: site TTAGTCATAATCATGCCTCCTGCCTCATACCTATTAAGGTCATT, experimental (DBTBS), PMID 7768848
Operon starting at BSU_23190
  - dacB (BSU_23190), D-alanyl-D-alanine carboxypeptidase (penicillin-binding protein 5*) (required for spore cortex): site TTATTCATAACTGATGGACATGCGCATAAACTTGTACAAACCA, experimental (DBTBS), PMID 7528199, 1548223
- gerM (BSU_28380), germination (cortex hydrolysis) and sporulation (stage II, multiple polar septa) lytic enzyme: site TTCGGTCTATTTCCTAAAGAGGCTCGTATACATAATAGTACAAACAT, experimental (DBTBS), PMID 12662922
Operon starting at BSU_27840
  - safA (BSU_27840), morphogenetic protein associated with SpoVID: site TCCTTTACTCATAACTTCTTTTGTTCAGGCATATGTTGTGAAGAAA, experimental (DBTBS), PMID 10438771
- spoIID (BSU_36750), lytic transglycosylase; autolysin required for complete dissolution of the asymmetric septum (stage II sporulation): site AGAGTCATATTAGCTTGTCCCTGCCCATAGACTAGACTAGAGT, experimental (DBTBS), PMID 2419309
- spoIIM (BSU_23530), autolysin component for dissolution of the septal cell wall (stage II sporulation): site AAGGGCATGTTTTTCTGTTTCTTTCATACAATCTATTAAATC, experimental (DBTBS), PMID 8501065
- spoIVA (BSU_22800), morphogenetic stage IV sporulation protein: site GATGTCATATTCAAATAGGACAACGTCATACACATATAGTGTCC and AAAGGAATGAACCTTTCTCCCTTGCATACAAATAGGGAGAAA, experimental (DBTBS), PMID 1729246
- spoIVCA (BSU_25770), site-specific DNA recombinase; skin element: site AAAATCTCCTCATTTGGACAAACAGCTGTTACATAGCATTACCCAAGGGG, experimental (DBTBS), PMID 8300549
- spoVB (BSU_27670), involved in spore cortex synthesis (stage V sporulation); translocase with flippase function for peptidoglycan synthesis: site CTTGTCATGCTTGGACGACATATACGCATATCTTTATTGTATA, experimental (DBTBS), PMID 1744050
Operon starting at BSU_15180
  - spoVE (BSU_15210), factor for spore cortex peptidoglycan synthesis (stage V sporulation): site GGTGACATGTTTATAGATGCCGTGCATATGCTTAAGTAAGGGC and CTGGGAATACAACATGTCAAACGTGTCGATAATGTTGAACAAGCAGTAT, experimental (DBTBS), PMID 8320223, 8320224
Operon starting at BSU_28110
  - spoVID (BSU_28110), morphogenetic spore protein (stage VI sporulation): site CCACTCATATTTTCTCCAGTTCATACATACACCTTTAGTGACAT, experimental (DBTBS), PMID 8449878
- spoVK (BSU_17420), mother cell sporulation ATPase: site CATGGTTTGTCCACCCCATGTCCGTGAATACAATAAGAAATAA, experimental (DBTBS), PMID 2514336, 1787791
- spoVR (BSU_09400), involved in spore cortex synthesis (stage V sporulation, conserved in non sporulating bacteria: site ACTATCATCTTTTGTCTGGCGGGCTCATACATTATAGATAAGT, experimental (DBTBS), PMID 8144469
Operon starting at BSU_36430
  - usd (BSU_36430), putative factor required for translation of spoIIID: site TTTAGCATATTCCCAAAAGAATGCTAATACACTGTTACAAACC, experimental (DBTBS), PMID 2514119, 1744038, 9023218
- ydcA (BSU_04610), putative rhomboid protease: site TACGTACTATTTAAATGGTTTGTCTCATAAACGTGTTACTATAGATA, experimental (DBTBS), PMID 12662922
- ydcC (BSU_04630), putative lipoprotein: site GTCTGCATATTAGGGAAACCCCACTCATATATTTGATAGTGCATTAAGG, experimental (DBTBS), PMID 12480901, 12662922
- yfhS (BSU_08640), conserved protein related to sporulation: site TAGCGTATAGTTCTTTTATTTCCACAAACAATAATGGCAAGAACTTTAA, experimental (DBTBS), PMID 10463184
Operon starting at BSU_07270
  - yfnE (BSU_07300), putative glycosyltransferase (complex carbohydrate synthase): site GTGAAAGCAAGCGTTATTATTCCTGCATATAATTCGAAGGAGC, experimental (DBTBS), PMID 15383836
- yhaX (BSU_09830), putative hydrolase: site GTTGTTCTAAACACAGAGACAGGGTCATATCCTATACACAAGTACAGT, experimental (DBTBS), PMID 12662922, 14523133
- yhcO (BSU_09165), putative exported protein (sporulation germination island): site AATGACACACTGCGAACTCAGGCTGCATAGAGTAAAAATAAAAAGGTACA, experimental (DBTBS), PMID 15383836
- yhjR (BSU_10610), putative electron carrier protein (putative sporulation gene): experimental (DBTBS), PMID 12480901
- yhxC (BSU_10400), putative oxidoreductase: experimental (DBTBS), PMID 12480901
- yjbE (BSU_11510), putative membrane protein of unknown function: experimental (DBTBS), PMID 14523133
- yjcA (BSU_11790), sporulation-specific protein: site CAAGATACAATTCATGAAGAATAGGGTTTTGGCATATATGTGAAGGGATCA, experimental (DBTBS), PMID 14523132
- yjdH (BSU_12050), putative spore coat protein: experimental (DBTBS), PMID 12480901
- yjfA (BSU_12110), hypothetical protein: experimental (DBTBS), PMID 12480901
Operon starting at BSU_12300
  - yjmC (BSU_12320), putative oxidoreductase: site TATAATATAAAGAATATTTAAAATAATTTGTAAATAAAATGTGTTTGTA, experimental (DBTBS), PMID 9882655
Operon starting at BSU_13830
  - ykvU (BSU_13830), spore membrane protein involved in germination: site AATAAAATAATTTTTGAACTTGTCTCATATGATGTTGGTAGTACAAG, experimental (DBTBS), PMID 12662922
- yoaW (BSU_18780), biofilm forming exported protein: site GCCTGAATATTTCTTTGAGCTAATGAATACAATAAATCGATAG, experimental (DBTBS), PMID 3104598
- ypjB (BSU_22520), sporulation septum-associated protein: site GTTGGTCTATCCTTGTCCCTTTCTTCATATTCTGTAAGGAGAGAGAG, experimental (DBTBS), PMID 12662922
- ypqA (BSU_22240), putative chaperone: site TTTATAACAACATCTGGCATAGACGCATAATCTGGTTAAAAAAGGCGGT, experimental (DBTBS), PMID 15383836
Operon starting at BSU_25360
  - yqfC (BSU_25360), conserved sporulation protein of unknown function: site AAAGTGTTAGAACCTCCTTTCAAATCATACACATGAGATGAAAGGGGGTTCT, experimental (DBTBS), PMID 12662922
- yqfZ (BSU_25060), factor involved in motility: site TTTGTCATGAATCGAAATGGACAAGCATACTATGGTATAAAATTTCGTAT, experimental (DBTBS), PMID 12662922
- ytxC (BSU_28960), sporulation protein: site TTACGTCTATTTTAAAAACATCCCCCATATACTTGTAACAGATGCCG, experimental (DBTBS), PMID 12662922

Regulator gene: BSU_15320, RNA polymerase sporulation-specific sigma-29 factor (sigma-E)
